N6-Alkylaminopurine (cpd12204) in ModelSEED biochemistry

formula C5H4N5R, charge 0, mass 135.0; SMILES *Nc1ncnc2[nH]cnc12

Synonyms: 6-alkylaminopurines; an N(6)-alkylaminopurine

KEGG C02860; ChEBI 17524

Consumed in:
- UDP-glucose + N6-Alkylaminopurine <=> UDP + H+ + N6-Alkylaminopurine-7-beta-D-glucoside (rxn06574, EC 2.4.1.118)
- UDP-glucose + N6-Alkylaminopurine <=> UDP + H+ + N6-Alkylaminopurine-9-beta-D-glucoside (rxn11880, EC 2.4.1.118)